Regulon: Glycine regulon
Organism: Bradyrhizobium sp. BTAi1
Source: RegPrecise 3
Regulator type: RNA regulatory element
Size: 3 genes in 1 operons
Method: comparative genomics reconstruction; positions are relative to the first gene's start codon
Biological process: Glycine metabolism
Effector: Glycine
Regulator family: RF00504
Regulog: Glycine - Rhizobiales

Regulated operons:
- gcvT-gcvH-gcvP. Element: CAGTCGCGTCGGGAG... at -257 (score 48.2); CTACTGCATCTGGAA... at -147 (score 35.6). Genes: gcvT (BBta_5449): Aminomethyltransferase (glycine cleavage system T protein) (EC 2.1.2.10); gcvH (BBta_5450): Glycine cleavage system H protein; gcvP (BBta_5451): Glycine dehydrogenase [decarboxylating] (glycine cleavage system P1 protein) (EC 1.4.4.2) / Glycine dehydrogenase [decarboxylating] (glycine cleavage system P2 protein) (EC 1.4.4.2).
